YBR138C (SGD:S000000342)
GO-CAM causal activity model. Organism: Saccharomyces cerevisiae S288C.

Annotated activities:
- YBR138C has no recorded molecular function [no data found: GO_REF:0000015]
- YBR138C has no recorded biological process [no data found: GO_REF:0000015]
Other statements:
- YBR138C (located in cytoplasm) [high throughput direct assay: PMID 14562095]